MNXR157336: Fatty Acid Beta Oxidation (C14:1->C12:1), Mitochondrial

Reaction: NADH (MNXM10) + acetyl-CoA (MNXM1104266) + FADH2 (MNXM1105762) + 3 H(+) (MNXM1) + 5-Dodecenoyl Coenzyme A (MNXM744684) = (7Z)-tetradecenoyl-CoA (MNXM1102104) + FAD (MNXM1364149) + CoA (MNXM727276) + NAD(+) (MNXM8) + H2O (WATER)
Mass and charge balanced.
Compounds:
- NADH (MNXM10; chebi:57945), C21H27N7O14P2, charge -2, SMILES NC(=O)C1=CN([C@@H]2O[C@H](COP(=O)([O-])OP(=O)([O-])OC[C@H]3O[C@@H](N4C=NC5=C4N=CN=C5N)[C@H](O)[C@@H]3O)[C@@H](O)[C@H]2O)C=CC1
- acetyl-CoA (MNXM1104266; chebi:57288), C23H34N7O17P3S, charge -4, SMILES CC(=O)SCCNC(=O)CCNC(=O)[C@H](O)C(C)(C)COP(=O)([O-])OP(=O)([O-])OC[C@H]1O[C@@H](N2C=NC3=C2N=CN=C3N)[C@H](O)[C@@H]1OP(=O)([O-])[O-]
- FADH2 (MNXM1105762; chebi:58307), C27H33N9O15P2, charge -2, SMILES CC1=CC2=C(C=C1C)N(C[C@H](O)[C@H](O)[C@H](O)COP(=O)([O-])OP(=O)([O-])OC[C@H]1O[C@@H](N3C=NC4=C3N=CN=C4N)[C@H](O)[C@@H]1O)C1=C(N2)C(=O)NC(=O)N1
- H(+) (MNXM1; mnx:PROTON), H, charge 1, SMILES [H+]
- 5-Dodecenoyl Coenzyme A (MNXM744684; biggM:dd5ecoa), C33H52N7O17P3S, charge -4, SMILES CCCCCCC=CCCCC(=O)SCCNC(=O)CCNC(=O)[C@H](O)C(C)(C)COP(=O)([O-])OP(=O)([O-])OC[C@H]1O[C@@H](N2C=NC3=C(N)N=CN=C32)[C@H](O)[C@@H]1OP(=O)([O-])[O-]
- (7Z)-tetradecenoyl-CoA (MNXM1102104; chebi:232643), C35H56N7O17P3S, charge -4, SMILES CCCCCC/C=C\CCCCCC(=O)SCCNC(=O)CCNC(=O)[C@H](O)C(C)(C)COP(=O)([O-])OP(=O)([O-])OC[C@H]1O[C@@H](N2C=NC3=C2N=CN=C3N)[C@H](O)[C@@H]1OP(=O)([O-])[O-]
- FAD (MNXM1364149; chebi:57692), C27H33N9O15P2, charge 0, SMILES CC1=CC2=C(C=C1C)N(C[C@H](O)[C@H](O)[C@H](O)COP(=O)(O)OP(=O)(O)OC[C@H]1O[C@@H](N3C=NC4=C3N=CN=C4N)[C@H](O)[C@@H]1O)C1=NC(=O)NC(=O)C1=N2
- CoA (MNXM727276; chebi:57287), C21H32N7O16P3S, charge -4, SMILES CC(C)(COP(=O)([O-])OP(=O)([O-])OC[C@H]1O[C@@H](N2C=NC3=C2N=CN=C3N)[C@H](O)[C@@H]1OP(=O)([O-])[O-])[C@@H](O)C(=O)NCCC(=O)NCCS
- NAD(+) (MNXM8; chebi:57540), C21H26N7O14P2, charge -1, SMILES NC(=O)C1=CC=C[N+]([C@@H]2O[C@H](COP(=O)([O-])OP(=O)([O-])OC[C@H]3O[C@@H](N4C=NC5=C4N=CN=C5N)[C@H](O)[C@@H]3O)[C@@H](O)[C@H]2O)=C1
- H2O (WATER; mnx:WATER), H2O, charge 0, SMILES [H]O[H]

The same reaction in each source database:
- BiGG FAOXC141C121m (Fatty Acid Beta Oxidation (C14:1->C12:1), Mitochondrial): Acetyl-CoA + Flavin adenine dinucleotide reduced + H+ + Nicotinamide adenine dinucleotide - reduced + 5-Dodecenoyl Coenzyme A = Coenzyme A + Flavin adenine dinucleotide oxidized + H2O H2O + Nicotinamide adenine dinucleotide + 7-Tetradecenoyl Coenzyme A
